DTTP biosynthesis in Rhizobium etli (strain ATCC 51251 / DSM 11541 / JCM 21823 / NBRC 15573 / CFN 42)

Class: Pyrimidine metabolism

Member: Thymidylate synthase, gene thyA (RHE_CH02799), UniProt Q2K6G8, EC 2.1.1.45
  dUMP + (6R)-5,10-methylene-5,6,7,8-tetrahydrofolate = 7,8-dihydrofolate + dTMP [RHEA:12104]
  Location: Cytoplasm
  Evidence for the pathway: by sequence model
